Organism: Arabidopsis thaliana
Source: PlantGSEA

Genes (51):
AOC2, AOS, APE1, AT1G06690, AT1G14345, AT1G50020, AT1G76450, AT1G77090, AT2G24020, AT2G34460, AT2G40400, AT2G42220, AT3G25480, AT4G13010, AT4G22240, AT4G37920, AT4G38100, AT5G28750, AT5G37360, AT5G42070, AT5G52780, CAO, CaS, CRD1, CYP38,
DEG1, DEG8, ENH1, FIB, G4, HBP5, HCF164, LHCB2.3, LHCB4.2, LHCB6, LOX2, MFP1, NdhM, OEP6, OHP, OHP2, PAA2, PETE1, PnsB5, PnsL1, PnsL3, PORB, PPD6, PSB27, TL29,
VAR1

Differentially expressed genes which were located in chloroplast thylakoid membrane and thylakoid lumen. (TableS7 PubmedID:19025653)

Gene set: ZHANG_CHLOROPLAST-THYLAKOID_THYLAKOID-LUMEN_DIFF
Whole genome tiling arrays are a key tool for profiling global genetic and expression variation. In this study we present our methods for detecting transcript level variation, splicing variation and allele specific expression in Arabidopsis thaliana. We also developed a generalized hidden Markov model for profiling transcribed fragment variation de novo. Our study demonstrates that whole genome tiling arrays are a powerful platform for dissecting natural transcriptome variation at multi-dimension and high resolution
Authors: Liming Lai and Xijin Ge
Collection: Literature
